Inhibition of the oxytocin receptor (OXTR) by progesterone (Human).
Organism: Homo sapiens
Type: Gene Ontology causal activity model
Gene products: GNAQ, OXT, OXTR, PLCB3

Activities:
1. neurohypophyseal hormone activity, enabled by OXT [direct assay: PMID 15931222]
   input: OXTR [PMID 35241813]
   occurs in: extracellular region [GO_REF:0000024]
   part of: social behavior [PMID 15931222]
   directly positively regulates (+) step 2 (OXTR oxytocin receptor activity) [direct assay: PMID 15931222]

2. oxytocin receptor activity, enabled by OXTR [direct assay: PMID 35241813]
   input: GNAQ [PMID 35241813]
   occurs in: plasma membrane [PMID 22069312]
   part of: phospholipase C-activating G protein-coupled receptor signaling pathway (part of social behavior) [PMID 35241813]
   small-molecule inhibitor (-): progesterone
   directly positively regulates (+) step 3 (GNAQ G protein activity) [direct assay: PMID 35241813]

3. G protein activity, enabled by GNAQ [direct assay: PMID 37991948]
   occurs in: cytoplasmic side of plasma membrane [PMID 19001095]
   part of: phospholipase C-activating G protein-coupled receptor signaling pathway [PMID 37991948]
   directly positively regulates (+) step 4 (PLCB3 phosphatidylinositol-4,5-bisphosphate phospholipase C activity) [direct assay: PMID 37991948]

4. phosphatidylinositol-4,5-bisphosphate phospholipase C activity, enabled by PLCB3 [direct assay: PMID 9188725]
   occurs in: cytoplasm [PMID 29122926]
   output: 1D-myo-inositol 1,4,5-trisphosphate(6-) [PMID 9188725]; 1,2-diacyl-sn-glycerol [PMID 9188725]
   part of: phospholipase C-activating G protein-coupled receptor signaling pathway [PMID 20966218]